Pathway figure: Monoubiquitination in human diseases
Paper: Cracking the Monoubiquitin Code of Genetic Diseases. Raj Nayan Sewduth, et al. Int J Mol Sci. 2020 May;21(9):3036. PMC7246618, F1
Possible Homo sapiens genes, matched automatically to the figure's text: FANCL, HLTF, PCNA, UBE2A, FANCD2, USP1, ITCH, EGFR, LZTR1, CBL
Possible Mus musculus genes, matched automatically to the figure's text: Fancl, Hltf, Pcna, Ube2a, Fancd2, Usp1, ras, Itch, Egfr, Lztr1, Cbl, ap, Apk, Os

Caption: The role of monoubiquitination in human diseases. (A) Ubiquitin-conjugating enzyme E2 A (UBE2A) loss of function impairs proliferating cell nuclear antigen (PCNA)-mediated DNA repair that partially explains developmental aspects of X-linked mental retardation. (B) Parkinson Protein 2 (PARK2) regulates mitophagy and apoptosis by controlling poly- and monoubiquitination of voltage-dependent anion-selective channel 1 (VDAC1). Dysregulation of VDAC1 ubiquitination contributes to the development of Parkinson’s disease. (C) Mutations in Fanconi Anemia complementation group L/T (FANCL/T) lead to DNA repair deficiency. Monoubiquitinated FA group D2 (FANCD2)/FA complementation group I (FANCI) heterodimer binds DNA, whereas deubiquitination of FANCD2 allows to re-start DNA replication. (D) The Rat sarcoma (RAS) GTPases are monoubiquitinated by the Leucine Zipper Like Transcription Regulator 1 (LZTR1)- Cullin 3 (CUL3) complex, inhibiting RAS association with the membrane and activating of RAS signaling. Hyperactivation of the mitogen activated protein kinase (MAPK) caused by LZTR1 loss of function leads to the Noonan syndrome phenotypes. (E) Casitas B-lineage lymphoma (CBL)-mediated monoubiquitination of SH3 domain-containing kinase-binding protein 1 (SH3KBP1) recruits active epidermal growth factor receptor (EGFR) for degradation. CBL mutations lead to up-regulation of the MAPK pathway that partially explains its contribution to the development of Noonan syndrome. (F) Mutations in E3 ubiquitin-protein ligase Itchy (ITCH) impair the monoubiquitination of survival motor neuron (SMN) that dysregulates translocation to Cajal bodies and affects post-transcriptional regulation of gene expression, linking ITCH loss of function to the development of spinal muscular atrophy.
